Pathway figure: Signal pathways related with cancer stem cells
Paper: Understanding and targeting cancer stem cells: therapeutic implications and challenges. Ke Chen, et al. Acta Pharmacol Sin. 2013 Jun;34(6):732-740. PMC3674516, Figure 1
Possible Homo sapiens genes, matched automatically to the figure's text: PIK3CB, PIK3CA, PIK3R4, AKT1, WNT1, JAK3, PIK3R6, AKT2, WNT4, JAK2, WNT2B, STAT5B, NOTCH1, JAK1, WNT11, PIK3R5, AKT3, PIK3CD, NOTCH2, STAT5A, TYK2, NOTCH4, WNT10B, STAT4, CTNNB1, WNT16, WNT3A, WNT8A, STAT3, WNT9A, PTEN, WNT9B, WNT5B, NOTCH3, WNT8B, SHH, WNT5A, STAT6, PIK3R3, STAT1, WNT2, WNT6, STAT2, NFKB1, IHH, WNT10A, PIK3CG, WNT7A, WNT7B, WNT3, DHH

Caption: Signal pathways related with cancer stem cells. Dysregulation of signal pathway network plays an important role in retaining the stemness of CSCs. Pathways and elements involved in the control of self-renewing and differentiation of cancer stem cells as well as normal stem cells include PI3K/Akt, JAK/STAT, Wnt/β-catenin, hedgehog, Notch, NF-κB, ABC superfamily and so on. Depending on these aberrant pathways, cancer stem cells acquire its unique ability to initiate carcinoma and promote recurrence after surgery.
